Calcium
Danio rerio, Comparative Toxicogenomics Database, MeSH D002118

Interactions in context:
- [tetrahydrocannabivarin 9 co-treated with Calcium] results in decreased activity of TRPV6 protein (PMID 30170189)
- tetrahydrocannabivarin 9 inhibits the reaction [TRPV6 protein results in increased uptake of Calcium] (PMID 30170189)
- [tetrahydrocannabivarin 9 metabolite co-treated with Calcium] results in increased activity of TRPV6 protein (PMID 30170189)
- tetrahydrocannabivarin 9 metabolite promotes the reaction [TRPV6 protein results in increased uptake of Calcium] (PMID 30170189)
- TRPV6 protein results in increased uptake of Calcium (PMID 30170189)

Effects on cell and tissue processes:
- 3-Pyridinecarboxylic acid, 1,4-dihydro-2,6-dimethyl-5-nitro-4-(2-(trifluoromethyl)phenyl)-, Methyl ester inhibits the reaction [Calcium inhibits the reaction [Gentamicins results in decreased anterior lateral line neuromast development]], in Embryo, Nonmammalian (PMID 38563869)
- 3-Pyridinecarboxylic acid, 1,4-dihydro-2,6-dimethyl-5-nitro-4-(2-(trifluoromethyl)phenyl)-, Methyl ester inhibits the reaction [Calcium inhibits the reaction [Neomycin results in decreased anterior lateral line neuromast development]], in Embryo, Nonmammalian (PMID 38563869)
- Calcium inhibits the reaction [Gentamicins results in decreased anterior lateral line neuromast development], in Embryo, Nonmammalian (PMID 38563869)
- Calcium inhibits the reaction [Neomycin results in decreased anterior lateral line neuromast development], in Embryo, Nonmammalian (PMID 38563869)
- Verapamil promotes the reaction [Calcium inhibits the reaction [Gentamicins results in decreased anterior lateral line neuromast development]], in Embryo, Nonmammalian (PMID 38563869)
- Verapamil promotes the reaction [Calcium inhibits the reaction [Neomycin results in decreased anterior lateral line neuromast development]], in Embryo, Nonmammalian (PMID 38563869)
- 3-Pyridinecarboxylic acid, 1,4-dihydro-2,6-dimethyl-5-nitro-4-(2-(trifluoromethyl)phenyl)-, Methyl ester inhibits the reaction [Calcium inhibits the reaction [Gentamicins results in decreased anterior lateral line neuromast hair cell differentiation]], in Embryo, Nonmammalian (PMID 38563869)
- 3-Pyridinecarboxylic acid, 1,4-dihydro-2,6-dimethyl-5-nitro-4-(2-(trifluoromethyl)phenyl)-, Methyl ester inhibits the reaction [Calcium inhibits the reaction [Neomycin results in decreased anterior lateral line neuromast hair cell differentiation]], in Embryo, Nonmammalian (PMID 38563869)
- Calcium inhibits the reaction [Gentamicins results in decreased anterior lateral line neuromast hair cell differentiation], in Embryo, Nonmammalian (PMID 38563869)
- Calcium inhibits the reaction [Neomycin results in decreased anterior lateral line neuromast hair cell differentiation], in Embryo, Nonmammalian (PMID 38563869)
- Verapamil promotes the reaction [Calcium inhibits the reaction [Gentamicins results in decreased anterior lateral line neuromast hair cell differentiation]], in Embryo, Nonmammalian (PMID 38563869)
- Verapamil promotes the reaction [Calcium inhibits the reaction [Neomycin results in decreased anterior lateral line neuromast hair cell differentiation]], in Embryo, Nonmammalian (PMID 38563869)
- [Calcium Chloride results in increased abundance of Calcium] inhibits the reaction [[Cadmium Chloride results in increased abundance of Cadmium] which affects auditory behavior], in Embryo, Nonmammalian (PMID 37060951)
- [sodium arsenite results in decreased calcium ion homeostasis] which results in decreased abundance of Calcium, in Embryo, Nonmammalian (PMID 28837703)
- [2-(2-(4-(4-nitrobenzyloxy)phenyl)ethyl)isothiourea methanesulfonate affects calcium ion import] which results in increased import of Calcium, in Testis (PMID 33722738)
- 2-(2-(4-(4-nitrobenzyloxy)phenyl)ethyl)isothiourea methanesulfonate inhibits the reaction [[betulin affects calcium ion import] which results in decreased import of Calcium], in Testis (PMID 33722738)
- 2-(2-(4-(4-nitrobenzyloxy)phenyl)ethyl)isothiourea methanesulfonate inhibits the reaction [[Water Pollutants, Chemical affects calcium ion import] which results in decreased import of Calcium], in Testis (PMID 33722738)
- [betulin affects calcium ion import] which results in decreased import of Calcium, in Testis (PMID 33722738)
- Egtazic Acid promotes the reaction [[Water Pollutants, Chemical affects calcium ion import] which results in decreased import of Calcium], in Testis (PMID 33722738)
- [Nifedipine co-treated with Flunarizine] inhibits the reaction [[betulin affects calcium ion import] which results in decreased import of Calcium], in Testis (PMID 33722738)
- [Water Pollutants, Chemical affects calcium ion import] which results in decreased import of Calcium, in Testis (PMID 33722738)
- Calcium inhibits the reaction [Neomycin results in increased cell death], in Hair, Cells (PMID 25556122)
- [bavachin affects cellular calcium ion homeostasis] which results in increased abundance of Calcium, in Oocytes, Cells, Cultured (PMID 37586115)
- Fulvestrant inhibits the reaction [[bavachin affects cellular calcium ion homeostasis] which results in increased abundance of Calcium], in Oocytes, Cells, Cultured (PMID 37586115)
- [Calcium Chloride results in increased abundance of Calcium] inhibits the reaction [[Cadmium Chloride results in increased abundance of Cadmium] which results in decreased otolith development], in Embryo, Nonmammalian, Saccule and Utricle (PMID 37060951)
- 3-Pyridinecarboxylic acid, 1,4-dihydro-2,6-dimethyl-5-nitro-4-(2-(trifluoromethyl)phenyl)-, Methyl ester affects the reaction [Calcium inhibits the reaction [[Neomycin results in increased reactive oxygen species metabolic process] which results in increased abundance of Reactive Oxygen Species]], in Embryo, Nonmammalian, Sense Organs, Intracellular Space (PMID 38563869)
- Calcium inhibits the reaction [[Neomycin results in increased reactive oxygen species metabolic process] which results in increased abundance of Reactive Oxygen Species], in Embryo, Nonmammalian, Sense Organs, Intracellular Space (PMID 38563869)
- Verapamil promotes the reaction [Calcium inhibits the reaction [[Neomycin results in increased reactive oxygen species metabolic process] which results in increased abundance of Reactive Oxygen Species]], in Embryo, Nonmammalian, Sense Organs, Intracellular Space (PMID 38563869)
- Calcium inhibits the reaction [Neomycin results in decreased startle response], in Embryo, Nonmammalian (PMID 38563869)
- [Calcium Chloride results in increased abundance of Calcium] inhibits the reaction [[Cadmium Chloride results in increased abundance of Cadmium] which affects swimming behavior], in Embryo, Nonmammalian (PMID 37060951)
- Calcium affects xenobiotic transport, in Embryo, Nonmammalian, Sense Organs (PMID 38563869)
- [Calcium affects xenobiotic transport] which affects the uptake of Neomycin, in Embryo, Nonmammalian, Sense Organs (PMID 38563869)
- Verapamil affects the reaction [[Calcium affects xenobiotic transport] which affects the uptake of Neomycin], in Embryo, Nonmammalian, Sense Organs (PMID 38563869)
